# AT5G03980, GDSL esterase/lipase (Arabidopsis thaliana)

Lipid-related gene in the LIPID MAPS Proteome Database (LMP010319). Gene ID 830277. UniProt Q9LZB2.

Synonyms: F8F6.190; F8F6_190
EC Number: 3.1.1.-
Similarity: Belongs to the 'GDSL' lipolytic enzyme family. {ECO:0000305}.
Subcellular Location: Secreted {ECO:0000305}.
GO function: hydrolase activity, acting on ester bonds (IEA)
GO process: lipid catabolic process (IEA)
GO component: extracellular region (IEA)
Domains: Lipase, GDSL